N(7)-methylguanine-tRNA biosynthesis in Clostridium botulinum (strain Kyoto / Type A2)

Class: tRNA modification

Member: tRNA (guanine-N(7)-)-methyltransferase, gene trmB (CLM_0591), UniProt C1FSH8, EC 2.1.1.33
  guanosine(46) in tRNA + S-adenosyl-L-methionine = N(7)-methylguanosine(46) in tRNA + S-adenosyl-L-homocysteine [RHEA:42708]
  Evidence for the pathway: by sequence model
